Hydromorphone
organism not stated, Comparative Toxicogenomics Database, MeSH D004091

Hydromorphone results in increased activity of protein:
- OPRM1 (PMID 35072756)
